Organism: Salmonella paratyphi B (strain ATCC BAA-1250 / SPB7)

Sub-pathway: glycerone phosphate from L-rhamnose
Step 1 of 3: L-rhamnose isomerase, gene rhaA (SPAB_05012), UniProt A9MZC5, EC 5.3.1.14
  L-rhamnopyranose = L-rhamnulose [RHEA:23160]
  Cofactors: Mn(2+)
  Location: Cytoplasm
  Evidence for the pathway: by sequence model
Step 2 of 3: Rhamnulokinase, gene rhaB (SPAB_05013), UniProt A9MZC6, EC 2.7.1.5
  L-rhamnulose + ATP = L-rhamnulose 1-phosphate + ADP + H(+) [RHEA:20117]
  Cofactors: Mg(2+)
  Function: Involved in the catabolism of L-rhamnose (6-deoxy-L-mannose). Catalyzes the transfer of the gamma-phosphate group from ATP to the 1-hydroxyl group of L-rhamnulose to yield L-rhamnulose 1-phosphate.
  Evidence for the pathway: by sequence model
Step 3 of 3: Rhamnulose-1-phosphate aldolase, gene rhaD (SPAB_05011), UniProt A9MZC4, EC 4.1.2.19
  L-rhamnulose 1-phosphate = (S)-lactaldehyde + dihydroxyacetone phosphate [RHEA:19689]
  Cofactors: Zn(2+)
  Location: Cytoplasm
  Function: Catalyzes the reversible cleavage of L-rhamnulose-1-phosphate to dihydroxyacetone phosphate (DHAP) and L-lactaldehyde.
  Evidence for the pathway: by sequence model

Pathway: L-rhamnose degradation (carbohydrate degradation) in Salmonella paratyphi B (strain ATCC BAA-1250 / SPB7).
